Distribution of Turkish galls target proteins on the compressed UC pathway
A Systems Pharmacology Approach to Determine Active Compounds and Action Mechanisms of Xipayi KuiJie’an enema for Treatment of Ulcerative colitis. Wei Yu, et al. Sci Rep. 2017;7:1189. PMC5430631, Figure 6

Distribution of Turkish galls target proteins on the compressed UC pathway. Induction of PPAR-γ expression in intestinal epithelial cells by lipopolysaccharide (LPS) activates TLR4, leading to regulation of NF-κB control of the inflammatory response. COX-2, which is downstream of the NF-κB pathway, shows a similar response to Turkish galls treatments. Also, there is a subsequent reduction in the expression of inflammatory factor IL-6 and TNF-α. Tregs play a crucial role in UC and they are capable of modulating effector T cells and antigen-presenting cells (APC) by secreting anti-inflammatory cytokines, such as IL-10.

Automatic matches of the figure's words to Homo sapiens gene names (unchecked): TLR2, FOXP3, APC
